Heme O biosynthesis in Desulforudis audaxviator (strain MP104C)

Class: Porphyrin-containing compound metabolism

Sub-pathway: heme O from protoheme
Step 1 of 1: Protoheme IX farnesyltransferase, gene ctaB (Daud_2102), UniProt B1I6G5, EC 2.5.1.141
  heme b + (2E,6E)-farnesyl diphosphate + H2O = Fe(II)-heme o + diphosphate [RHEA:28070]
  Location: Cell membrane; Multi-pass membrane protein
  Evidence for the pathway: by sequence model
